Reaction: Palmitoylcardiolipin (B. subtilis) + glycerol = 2 Phosphatidylglycerol dihexadecanoyl
Not balanced or not checked.

The same reaction in each source database:
- ModelSEED: 2 Phosphatidylglycerol dihexadecanoyl = Glycerol + Palmitoylcardiolipin (B. subtilis)

Names: palmitoyl-cardiolipin synthase

Source identifiers: ModelSEED rxn10334
MetaNetX MNXR136330
